Pathway: coenzyme A biosynthesis
Organism: Chlorobium chlorochromatii (strain CaD3)

Class: Cofactor biosynthesis

Sub-pathway: CoA from (R)-pantothenate
Step 1 of 5: Type III pantothenate kinase, gene coaX (Cag_1218), UniProt Q3AR95, EC 2.7.1.33
  (R)-pantothenate + ATP = (R)-4'-phosphopantothenate + ADP + H(+) [RHEA:16373]
  Cofactors: NH4(+), K(+)
  Location: Cytoplasm
  Function: Catalyzes the phosphorylation of pantothenate (Pan), the first step in CoA biosynthesis.
  Evidence for the pathway: by sequence model
Step 4 of 5: Phosphopantetheine adenylyltransferase, gene coaD (Cag_1439), UniProt Q3AQM9, EC 2.7.7.3
  (R)-4'-phosphopantetheine + ATP + H(+) = 3'-dephospho-CoA + diphosphate [RHEA:19801]
  Cofactors: Mg(2+)
  Location: Cytoplasm
  Function: Reversibly transfers an adenylyl group from ATP to 4'-phosphopantetheine, yielding dephospho-CoA (dPCoA) and pyrophosphate.
  Evidence for the pathway: by sequence model
Step 5 of 5: Dephospho-CoA kinase, gene coaE (Cag_0965), UniProt Q3ARZ7, EC 2.7.1.24
  3'-dephospho-CoA + ATP = ADP + CoA + H(+) [RHEA:18245]
  Location: Cytoplasm
  Evidence for the pathway: by sequence model
